MNXR96180: UDP-GlcNAc:betaGal beta-1,3-N-acetylglucosaminyltransferase 3, Golgi apparatus

Reaction: UDP (MNXM1102128) + (Gal)4 (GalNAc)1 (Glc)1 (GlcNAc)2 (LFuc)1 (Cer)1 (MNXM163981) = UDP-alpha-D-galactose (MNXM1104754) + (Gal)3 (GalNAc)1 (Glc)1 (GlcNAc)2 (LFuc)1 (Cer)1 (MNXM735643)
Not balanced or not checked.

The same reaction in each source database:
- BiGG B3GNT313g_cho (UDP-GlcNAc:betaGal beta-1,3-N-acetylglucosaminyltransferase 3, Golgi apparatus): H+ + UDP C9H11N2O12P2 + (Gal)4 (GalNAc)1 (Glc)1 (GlcNAc)2 (LFuc)1 (Cer)1 = UDPgalactose + (Gal)3 (GalNAc)1 (Glc)1 (GlcNAc)2 (LFuc)1 (Cer)1
